Curated chemical-gene interactions, Comparative Toxicogenomics Database
Organism: organism not stated

Interactions in context:
- the compound binds to and results in increased activity of HRH3 protein (PMID 16532454)

Compound: 4-(1H-imidazol-4-ylmethyl)piperidine (MeSH C085755)
